Automatic matches of the figure's words to Homo sapiens gene names (unchecked): IQGAP1, IRS2, IRS1, IGF2R, IGF1

Caption: Under physiological conditions, insulin binding to its receptor (IR), which is auto phosphorylated at Tyr residues and consequently promotes the phosphorylation of its substrate, insulin receptor substrate 1 (IRS1), activates the signaling pathway. Once activated, IRS1 functions as a scaffold protein, leading to the PI3K/Akt axis activation, which is essential for linking upstream effectors (IR and IRS1) with downstream proteins that mediate insulin neurotrophic outcomes. Activation of the PI3K/Akt axis is regulated by the phosphatase PTEN, which reduces PIP3 levels required for Akt activation as well as for increasing the expression of PKCζ. Akt promotes the phosphorylation of several targets, among which are GSK3β (on Ser9, inhibitory site) and AS160 (on Thr642, activating site). This latter, together with PKCζ, is responsible for translocating GLUT4-containing vesicles to the plasma membrane to mediate glucose uptake. Along with GLUT4, the vesicles also contain other proteins, some of which are involved in the regulation of memory processes, such as insulin-like growth factor 2 (IGF2) receptors (IGF2R), insulin-regulated aminopeptidase (IRAP), and the Ras GTPase activator-like protein IQGAP1 [138,139,140]. Therefore, the recruitment of GLUT4 to the cell surface will simultaneously recruit these proteins (and vice versa), so that the increase in GLUT4 in the plasma membrane could be correlated with the cognitive effects of insulin, associated with the peptides with which it is co-transported. The GLUT4 translocation pathway shows points of connection with the action pathways induced through ER α and β, specifically about glucose metabolism through PI3k and Akt, the binding of estradiol to membrane-associated α and β-ER activates numerous signaling cascades, many of which are linked to neuroprotection. It also activates the insulin-like growth factor 1 (IGF1) receptor (IGF1R), which mediates neuroprotective signals through the transcriptional increase of IGF1 [88]
Paper: Sexual and Metabolic Differences in Hippocampal Evolution: Alzheimer’s Disease Implications. José Manuel Martínez-Martos, et al. Life (Basel). 2024 Dec;14(12). PMC11677427, F4
Pathway figure: Under physiological conditions, insulin binding to its receptor (IR), which is auto phosphorylated at Tyr residues and consequently promotes the phosphorylation of its substrate, insulin receptor substrate 1 (IRS1), activates the signaling pathway
